# 9-cis-10'-apo-beta-carotenal:O2 oxidoreductase (14,15-cleaving, carlactone-forming)
KEGG reaction R10558

[Equation]
9-cis-10'-Apo-beta-carotenal + 2 Oxygen <=> Carlactone + (2E,4E,6E)-7-Hydroxy-4-methylhepta-2,4,6-trienal

[Compounds]
  Oxygen (C00007, O2)
  9-cis-10'-Apo-beta-carotenal (C20692, C27H36O)
  Carlactone (C20693, C19H26O3)
  (2E,4E,6E)-7-Hydroxy-4-methylhepta-2,4,6-trienal (C20694, C8H10O2)

[Substrate-product pairs]
  9-cis-10'-Apo-beta-carotenal / Carlactone (RC03187)
  9-cis-10'-Apo-beta-carotenal / (2E,4E,6E)-7-Hydroxy-4-methylhepta-2,4,6-trienal (RC03188)

[Pathways]
  Carotenoid biosynthesis (map00906)
  Biosynthesis of secondary metabolites (map01110)

[Enzymes]
  carlactone synthase (EC 1.13.11.69)

[Orthologs]
  carlactone synthase / all-trans-10'-apo-beta-carotenal 13,14-cleaving dioxygenase (CCD8, K17913): Arabidopsis CCD8

[Cross-references]
  RHEA: 34406
